L-serine biosynthesis in Xanthomonas oryzae pv. oryzae (strain PXO99A)

Class: Amino-acid biosynthesis

Sub-pathway: L-serine from 3-phospho-D-glycerate
Step 2 of 3: Phosphoserine aminotransferase, gene serC (PXO_00717), UniProt B2SJJ1, EC 2.6.1.52
  O-phospho-L-serine + 2-oxoglutarate = 3-phosphooxypyruvate + L-glutamate [RHEA:14329]
  4-(phosphooxy)-L-threonine + 2-oxoglutarate = (R)-3-hydroxy-2-oxo-4-phosphooxybutanoate + L-glutamate [RHEA:16573]
  Cofactors: pyridoxal 5'-phosphate
  Location: Cytoplasm
  Evidence for the pathway: by sequence model
